Equation: crocetin + UDP-alpha-D-glucose = beta-D-glucosyl crocetin + UDP
Participants:
- crocetin [crocetin(2−)]: CHEBI:62767; formula C20H22O4, charge -2; SMILES CC(/C=C/C=C(\C)C(=O)[O-])=C\C=C\C=C(C)\C=C\C=C(/C)C(=O)[O-]
- UDP-alpha-D-glucose [UDP-α-D-glucose(2−)]: CHEBI:58885; formula C15H22N2O17P2, charge -2; SMILES O=c1ccn([C@@H]2O[C@H](COP(=O)([O-])OP(=O)([O-])O[C@H]3O[C@H](CO)[C@@H](O)[C@H](O)[C@H]3O)[C@@H](O)[C@H]2O)c(=O)[nH]1
- beta-D-glucosyl crocetin [β-D-glucosyl crocetin(1−)]: CHEBI:62766; formula C26H33O9, charge -1; SMILES CC(/C=C/C=C(\C)C(=O)[O-])=C\C=C\C=C(C)\C=C\C=C(/C)C(=O)O[C@@H]1O[C@H](CO)[C@@H](O)[C@H](O)[C@H]1O
- UDP [UDP(3−)]: CHEBI:58223; formula C9H11N2O12P2, charge -3; SMILES O=c1ccn([C@@H]2O[C@H](COP(=O)([O-])OP(=O)([O-])[O-])[C@@H](O)[C@H]2O)c(=O)[nH]1
Reaction SMILES (left to right): CC(/C=C/C=C(\C)C(=O)[O-])=C\C=C\C=C(C)\C=C\C=C(/C)C(=O)[O-].O=C1C=CN([C@@H]2O[C@H](COP(=O)([O-])OP(=O)([O-])O[C@H]3O[C@H](CO)[C@@H](O)[C@H](O)[C@H]3O)[C@@H](O)[C@H]2O)C(=O)N1>>CC(/C=C/C=C(\C)C(=O)[O-])=C\C=C\C=C(C)\C=C\C=C(/C)C(=O)O[C@@H]1O[C@H](CO)[C@@H](O)[C@H](O)[C@H]1O.O=C1C=CN([C@@H]2O[C@H](COP(=O)([O-])OP(=O)([O-])[O-])[C@@H](O)[C@H]2O)C(=O)N1
Status: approved, chemically balanced.

Enzymes curated in Swiss-Prot (3 proteins, 2 organisms):
- Crocus sativus (Saffron crocus): GLT3 (Q6WFW1; experimental); GLT2 (Q6X1C0; experimental; PMID:15605174)
- Gardenia jasminoides (Cape jasmine) (Gardenia augusta): UGT75L6 (F8WKW0; experimental; PMID:22569263)

Literature: PMID:15605174, PMID:22569263

Enzyme classification: EC 2.4.1.271, crocetin glucosyltransferase
Cross-references: MetaCyc RXN-8471; KEGG R09757
Rhea entry RHEA:31463.
